EC 3.1.4.37: 2',3'-cyclic-nucleotide 3'-phosphodiesterase

Other names: cyclic-CMP phosphodiesterase
Class: Hydrolases (EC 3.-.-.-) > Acting on ester bonds (EC 3.1.-.-) > Phosphoric diester hydrolases (EC 3.1.4.-)
Reaction catalysed:
- a nucleoside 2',3'-cyclic phosphate + H2O = a nucleoside 2'-phosphate + H(+)
Rhea reactions: a nucleoside 2',3'-cyclic phosphate + H2O = a nucleoside 2'-phosphate + H(+) (RHEA:14489); 2',3'-cyclophospho-AMP + H2O = adenosine 2'-phosphate + H(+) (RHEA:37191); 2',3'-cyclophospho-GMP + H2O = guanosine 2'-phosphate + H(+) (RHEA:37211); 2',3'-cyclophospho-UMP + H2O = uridine 2'-phosphate + H(+) (RHEA:37239); 2',3'-cyclophospho-CMP + H2O = cytidine 2'-phosphate + H(+) (RHEA:41956)
Comments:
- The brain enzyme acts on 2',3'-cyclic AMP more rapidly than on the UMP or CMP derivatives.
- An enzyme from liver acts on 2',3'-cyclic CMP more rapidly than on the purine derivatives; it also hydrolyzes the corresponding 3',5'-cyclic phosphates, more slowly.
- This latter enzyme has been called cyclic-CMP phosphodiesterase.

Swiss-Prot proteins (15 in 15 organisms):
- Arabidopsis thaliana (Mouse-ear cress): At4g18930 (O04147)
- Bos taurus (Bovine): CNP (P06623)
- Candida albicans (strain SC5314 / ATCC MYA-2876) (Yeast): CPD1 (Q59PZ7)
- Candida glabrata (strain ATCC 2001 / BCRC 20586 / JCM 3761 / NBRC 0622 / NRRL Y-65 / CBS 138) (Yeast) (Nakaseomyces glabratus): CPD1 (Q6FTX0)
- Debaryomyces hansenii (strain ATCC 36239 / CBS 767 / BCRC 21394 / JCM 1990 / NBRC 0083 / IGC 2968) (Yeast) (Torulaspora hansenii): CPD1 (Q6BGW3)
- Eremothecium gossypii (strain ATCC 10895 / CBS 109.51 / FGSC 9923 / NRRL Y-1056) (Yeast) (Ashbya gossypii): CPD1 (Q758H6)
- Homo sapiens (Human): CNP (P09543)
- Kluyveromyces lactis (strain ATCC 8585 / CBS 2359 / DSM 70799 / NBRC 1267 / NRRL Y-1140 / WM37) (Yeast) (Candida sphaerica): CPD1 (Q6CXV0)
- Mus musculus (Mouse): Cnp (P16330)
- Neurospora crassa (strain ATCC 24698 / 74-OR23-1A / CBS 708.71 / DSM 1257 / FGSC 987): cpd-7 (Q7S724)
- Parastagonospora nodorum (strain SN15 / ATCC MYA-4574 / FGSC 10173) (Glume blotch fungus) (Phaeosphaeria nodorum): CPD1 (Q0UME8)
- Pongo abelii (Sumatran orangutan) (Pongo pygmaeus abelii): CNP (Q5RFD0)
- Rattus norvegicus (Rat): Cnp (P13233)
- Saccharomyces cerevisiae (strain ATCC 204508 / S288c) (Baker's yeast): CPD1 (P53314)
- Yarrowia lipolytica (strain CLIB 122 / E 150) (Yeast) (Candida lipolytica): CPD1 (Q6CGD3)
